GLIS2
Organism: Homo sapiens

Complexes listed under this subunit:
GLIS2-TRIM32 complex: TRIM32, GLIS2 [CORUM; PMID 24500717]